flavonoid biosynthesis

7 reactions in ModelSEED biochemistry, ordered through shared intermediates.

1. 4-Coumarate:CoA ligase (AMP-forming) (rxn01182): ATP + CoA + 4-Coumarate <=> PPi + AMP + 4-Coumaroyl-CoA. EC 6.2.1.12; dG'0 -2.8 +/- 0.4 kcal/mol (eQuilibrator)
2. NARINGENIN-CHALCONE-SYNTHASE-RXN (rxn01178): 3 Malonyl-CoA + 4-Coumaroyl-CoA => 4 CoA + 3 CO2 + Apigenin
3. flavanone,2-oxoglutarate:oxygen oxidoreductase (3-hydroxylating) (rxn01767): O2 + 2-Oxoglutarate + Naringenin => CO2 + Succinate + Aromadendrin. EC 1.14.11.9
4. APIGNAR-RXN (rxn30613): Naringenin => 3 H+ + Apigenin
5. Malonyl-CoA:4-Coumaroyl-CoA malonyltransferase(cyclizing) (rxn01179): 3 H+ + 3 Malonyl-CoA + 4-Coumaroyl-CoA => 4 CoA + 3 CO2 + Isosalipurpol. EC 2.3.1.74
6. Naringenin chalcone isomerase (rxn19170): Isosalipurpol => Naringenin. EC 5.5.1.6
7. malonyl-CoA:4-coumaroyl-CoA malonyltransferase (cyclizing, reducing) (rxn07219): NADPH + 4 H+ + 3 Malonyl-CoA + 4-Coumaroyl-CoA => H2O + NADP + 4 CoA + 3 CO2 + Isoliquiritigenin. EC 1.3.1.-, 2.3.1.170, 2.3.1.74

Classes: Flavonoid Biosynthesis; Phenylpropanoid Derivative Biosynthesis; Secondary Metabolite Biosynthesis